SNORA80E (Homo sapiens): relations recorded in Comparative Toxicogenomics Database

SNORA80E is affected by DDT [PMID 25014179]; Lactic Acid [PMID 30851411]; bisphenol A [PMID 31715268]; doxorubicin [PMID 29803840]; versicolorin A [PMID 32106047].